CHCHD2P8 (Homo sapiens): relations recorded in Comparative Toxicogenomics Database

CHCHD2P8 is affected by chloropicrin [PMID 26352163].